MNXR167934: reaction in the MetaNetX namespace

Reaction: 1-(9Z-octadecenoyl)-sn-glycerol (MNXM1370566) + H(+) (MNXM1) + phosphocholine (MNXM229) = 1-(9Z-octadecenoyl)-sn-glycero-3-phosphocholine (MNXM728252) + H2O (WATER)
Mass and charge balanced.
Compounds:
- 1-(9Z-octadecenoyl)-sn-glycerol (MNXM1370566; chebi:75757), C21H40O4, charge 0, SMILES CCCCCCCC/C=C\CCCCCCCC(=O)OC[C@@H](O)CO
- H(+) (MNXM1; mnx:PROTON), H, charge 1, SMILES [H+]
- phosphocholine (MNXM229; chebi:295975), C5H13NO4P, charge -1, SMILES C[N+](C)(C)CCOP(=O)([O-])[O-]
- 1-(9Z-octadecenoyl)-sn-glycero-3-phosphocholine (MNXM728252; chebi:28610), C26H52NO7P, charge 0, SMILES CCCCCCCC/C=C\CCCCCCCC(=O)OC[C@@H](O)COP(=O)([O-])OCC[N+](C)(C)C
- H2O (WATER; mnx:WATER), H2O, charge 0, SMILES [H]O[H]

The same reaction in each source database:
- Rhea 41091: 1-(9Z-octadecenoyl)-sn-glycero-3-phosphocholine + H2O = 1-(9Z-octadecenoyl)-sn-glycerol + phosphocholine + H(+)
